EC 1.15.1.1: superoxide dismutase (BRENDA) (part 12 of 36)
Reaction: 2 superoxide + 2 H+ = O2 + H2O2

Inhibitors (-) (continued):
- 2,4,6-Trinitrobenzenesulfonate (0.5 M, pH 9.0, 25°C, native wild-type enzyme: half-life 3.5 min, recombinant wild-type enzyme: half-life: 5.1 min, recombinant mutant H30A: half-life 5.5 min, recombinant mutant K170R half-life 101 min); Saccharomyces cerevisiae [Borders 1998]
- 2-mercaptoethanol; Geobacillus sp., Sonneratia alba, Rhodotorula mucilaginosa [Zhu 2013, Yang 2015, Kan 2017]
- 2-mercaptoethanol (15% inhibition); Sus scrofa [Orzolek 2013]
- 2-mercaptoethanol (17% inhibition at 3 mM); Curcuma aromatica [Kumar 2014]
- 2-mercaptoethanol (8 mM, slight inhibition); Jatropha curcas [Chao 2013]
- 2-mercaptoethanol (gradual inhibition by increasing concentration of 2-mercaptoethanol, 20% inhibition at 2 mM, 36% at 16 mM); Jatropha curcas [Ou-Yang 2013]
- 2-mercaptoethanol 25% inhibition of Mn-reconstituted wild-type enzyme at 10 mM, no inhibition at 1 mM; Aeropyrum pernix [Li 2017]
- 4-chloromercuribenzoate (26.6% inhibition at 1 mM); Kluyveromyces marxianus [Nedeva 2009]
- 5,5'-dithiobis(2-nitrobenzoate) (Mn-SOD); Homo sapiens [Matsuda 1990, Briggs 1978]
- 5-(((2,4-dichlorobenzyl)(propyl)amino)methyl)-1H-pyrazol-3(2H)-one (EC50 value is 630 nM); Homo sapiens, Mus musculus [Zhang 2015]
- 5-(((3,5-dichlorobenzyl)(ethyl)amino)methyl)-1H-pyrazol-3(2H)-one (EC50 value is 420 nM); Homo sapiens, Mus musculus [Zhang 2015]
- 5-(((3,5-dichlorobenzyl)(isopropyl)amino)methyl)-1H-pyrazol-3(2H)-one (EC50 value is 0.00108 mM); Homo sapiens, Mus musculus [Zhang 2015]
- 5-(((3,5-dichlorobenzyl)(methyl)amino)methyl)-1H-pyrazol-3(2H)-one (EC50 value is 480 nM); Homo sapiens, Mus musculus [Zhang 2015]
- 5-(((3,5-dichlorobenzyl)(propyl)amino)methyl)-1H-pyrazol-3(2H)-one (EC50 value is 470 nM); Homo sapiens, Mus musculus [Zhang 2015]
- 5-(((3,5-dichlorophenethyl)(methyl)amino)methyl)-1H-pyrazol-3(2H)-one (EC50 value is 0.00164 mM); Homo sapiens, Mus musculus [Zhang 2015]
- 5-(((3-(3,5-dichlorophenyl)propyl)(methyl)amino)methyl)-1H-pyrazol-3(2H)-one (EC50 value is 0.00332 mM); Homo sapiens, Mus musculus [Zhang 2015]
- 5-((benzyl(3,5-dichlorobenzyl)amino)methyl)-1H-pyrazol-3(2H)-one (EC50 value is 0.00245 mM); Homo sapiens, Mus musculus [Zhang 2015]
- 5-((cyclopropyl(3,5-dichlorobenzyl)amino)methyl)-1H-pyrazol-3(2H)-one (EC50 value is 0.00134 mM); Homo sapiens, Mus musculus [Zhang 2015]
- 5-[(3,5-dichlorophenoxy)methyl]-1,2-dihydro-3H-pyrazol-3-one (EC50 value is 400 nM); Homo sapiens, Mus musculus [Zhang 2015]
- 5-[[(3,5-dichlorophenyl)(methyl)amino]methyl]-1,2-dihydro-3H-pyrazol-3-one (EC50 value is 570 nM); Homo sapiens, Mus musculus [Zhang 2015]
- amiodarone; Rattus norvegicus [Inarrea 2011]
- amitriptyline; Rattus norvegicus [Inarrea 2011]
- azide (Mn2+-reconstituted recombinant enzyme and Fe2+-reconstututed recombinant enzyme displays relatively strong resistance against azide. Mn2+- and Fe2+-reconstituted activity decreases 50% with 380 and 340 mM azide, respectively); Pyrobaculum calidifontis [Amo 2003]
- azide (causes 50% inhibition at 20 mM); Porphyridium purpureum [Zeinali 2015]
- azide (the azide ion acts as a strong competitive inhibitor for SOD by binding directly to the active site metal. Azide is bound end-on at the sixth coordinate position of the manganese ion. Tetrameric electrostatic surfaces are calculated incorporating accurate partial charges for the active site in three states, including a state with superoxide coordinated to the metal using the position of azide as a model); Homo sapiens [Azadmanesh 2017]
- Ba2+ (inhibitory at 1 mM); Geobacillus sp. [Zhu 2013]
- Ba2+ (inhibits at 1 mM); Geobacillus sp. EPT3 [Zhu 2014]
- beta-naphthoquinone-4-sulfonic acid; Deinococcus radiophilus [Yun 2004]
- Ca2+ (inhibitory at 1 mM); Geobacillus sp. [Zhu 2013]
- Ca2+ (inhibits at 1 mM); Geobacillus sp. EPT3 [Zhu 2014]
- CaCl2 (10 mM); Macrobrachium nipponense [Yao 2004]
- CHAPS; Geobacillus sp. [Zhu 2013]
- chloride; Nostoc sp. [Regelsberger 2004]
- chloride (100 mM, 50% inhibition); Phanerodontia chrysosporium [Oeztuerk 1999]
- chloroform (Mn-SOD); Chersonesometrus fulvipes [Ramanaiah 1992]
- chloroform (recombinant PsSOD is sensitive to a mixture of chloroform and ethanol in the ratio 3:5. Mixing the recombinant PsSOD enzyme and the solvent mixture by 2:1 and 1:1, the relative activity is 36.4 and 13.6%, respectively. In addition, no enzymatic activity remains after incubation at 1:2 mixture); Pseudoalteromonas sp. ANT506 [Wang 2016b]
- chloroform:ethanol solution (the Mn- and Fe-SODs of Yérsinia enterocolitica are inhibited by chloroform:ethanol solution; the Mn- and Fe-SODs of Yérsinia enterocolitica are inhibited by chloroform:ethanol solution; the Mn- and Fe-SODs of Yérsinia enterocolitica are inhibited by chloroform:ethanol solution); Yersinia enterocolitica [Dhar 2013]
- CN-; Brassica oleracea, Pinus sylvestris, Paracoccus denitrificans, Aspergillus flavus, Aspergillus nidulans, Aspergillus niger, Aspergillus terreus [Walker 1991, Wingsle 1991, Vignais 1982, Holdom 1996]
- CN- (Cu,Zn-SOD); Bos taurus, Gallus gallus [Rigo 1975, Ozturk-Urek 2001]
- CN- (Cu,Zn-SOD; no inhibition Mn-SOD); Rattus norvegicus [Salin 1978]
- CN- (SOD-2 and SOD-4 inhibited, SOD-3 not inhibited); Zea mays [Baum 1981]
- CN- (at 1-3 mM, complete inhibition; Cu,Zn-SOD); Drosophila melanogaster [Lee 1981b]
- CN- (contains a cyanide-sensitive enzyme in cytosol and mitochondrial intermembrane space and one cyanide-insensitive enzyme in mitochondrial matrix; Cu,Zn-SOD; no inhibition Mn-SOD); Neurospora crassa [Henry 1980]
- CN- (extracellular enzyme); Homo sapiens [Marklund 1984]
- CN- (no inhibition); Klebsiella aerogenes, Methanothermobacter thermautotrophicus, Pisum sativum, Nuphar lutea, Rattus norvegicus, Spinacia oleracea, Azotobacter chroococcum, Crithidia fasciculata, Leishmania tropica, Trypanosoma brucei, Trypanosoma cruzi, Ginkgo biloba, Photobacterium damselae subsp. piscicida, Pseudomonas carboxydohydrogena [Kim 1991, Takao 1991, Sevilla 1982, Salin 1982, Ishikawa 1987, Hayakawa 1985, Buchanan 1980, Le Trant 1983, Duke 1985, Barnes 1999, An 1997]
- CN- (no inhibition Mn-SOD); Porphyridium purpureum, Chersonesometrus fulvipes, Nicotiana sp. [Misra 1977, Ramanaiah 1992, Carter 2000]
- CN- (no inhibition: Fe-SOD); Megalodesulfovibrio gigas [Dos Santos 2000]
- CN- (slight inhibition, Mn-SOD); Geobacillus stearothermophilus, Candida albicans [McAdam 1977b, Lamarre 2001]
- CN- (strong inhibition); Stemona tuberosa [Niyomploy 2014]
- Co2+ (inhibitory at 1 mM); Geobacillus sp. [Zhu 2013]
- Co2+ (inhibits at 1 mM); Geobacillus sp. EPT3 [Zhu 2014]
- Co2+ (inhibits by 25% at 10 mM); Thermus thermophilus [Liu 2011]
- concanavalin A (inhibition in vivo and in vitro, essentially dependent on calcium chloride); Saccharomyces cerevisiae [Munkres 1990]
- Cu2+ (50% inhibition at 1 mM); Geobacillus sp. [Zhu 2013]
- Cu2+ (inhibits at 1 mM); Geobacillus sp. EPT3 [Zhu 2014]
- Cu2+ (slight inhibition at 1.0-5.0 mM); Stemona tuberosa [Niyomploy 2013]
- CuSO4 (10 mM); Macrobrachium nipponense [Yao 2004]
- cyanide; Radix lethospermi, Stemona tuberosa [Haddad 2005, Niyomploy 2013]
- cyanide (Cu,Zn-SOD); Scedosporium apiospermum [Lima 2007]
- cyanide (the isoenzyme Cu/Zn-SOD is cyanide-sensitive, while the Mn-SOD is not); Humicola lutea [Krumova 2008]
- di-N-(3,5-dichlorobenzyl)-N-methyl-1-(5-oxo-2,5-dihydro-1H-pyrazol-3-yl)methanaminium sulfate (EC50 value is 480 nM); Homo sapiens, Mus musculus [Zhang 2015]
- diethyl dicarbonate (at 2.5 mM); Triticum aestivum [Lai 2008]
- diethyldithiocarbamate; Aspergillus flavus, Aspergillus nidulans, Aspergillus niger, Aspergillus terreus, Homo sapiens [Holdom 1996, Shrestha 2016]
- diethyldithiocarbamate (40% inhibition); Sus scrofa [Orzolek 2013]
- diethyldithiocarbamate (Cu,Zn-SOD); Scedosporium apiospermum [Lima 2007]
- diethyldithiocarbamate (Mn-SOD; slightly); Chersonesometrus fulvipes [Ramanaiah 1992]
- diethyldithiocarbamate (a specific inhibitor for CuZn-SODs); Coxiella burnetii [Brennan 2015]
- diethyldithiocarbamate (causes decline of the enzyme in various tissues after intraperitoneal injection, alpha-tocopherol feeding prior to application of diethyldithiocarbamate leads to reduced inhibition of the enzyme); Rattus norvegicus [Prabhu 2007]
- diethyldithiocarbamate (complete inhibition at 1.4 mM, a specific inhibitor for CuZn-SODs); Pisum sativum [Tuteja 2015]
- diethyldithiocarbamate (complete inhibition, Cu,Zn-SOD); Aspergillus fumigatus [Holdom 2000]
- diethyldithiocarbamate (copper-chelator, wild-type and mutant Cu,Zn-SOD); Homo sapiens [Kim 1998]
- diethyldithiocarbamate (inhibits SodC specifically); Yersinia enterocolitica [Dhar 2013]
- diethyldithiocarbamate (inhibits recombinant Cu,Zn-SOD, at 0.05-0.1 mM inactivation occurs gradually within 1 h); Homo sapiens [Kang 1997]
- diethyldithiocarbamate (slightly); Pisum sativum [Sevilla 1982]
- diethyldithiocarbamate (strong inhibition); Gadus morhua [Zeinali 2015]
- diethyldithiocarbamate (strong inhibition, extracellular enzyme); Homo sapiens [Marklund 1984]
- Dithiocarbamate (strongly inhibits the activity of the rOf-cCu/ZnSOD); Oplegnathus fasciatus [Umasuthan 2014]
- dithiothreitol; Geobacillus sp. [Zhu 2013]
- DMSO; Rhodotorula mucilaginosa [Kan 2017]
- DTPA (i.e. diethylenetriamine-N,N,N,N,N-pentaacetic acid, inhibits the reductive decomposition of S-nitroso-L-glutathione catalyzed by superoxide dismutase by binding to the solvent-exposed active-site copper of one subunit without removing it. The resulting conformational change at the second active site inhibits the S-nitroso-L-glutathione reductase but not superoxide dismutase activity); Bos taurus [Ye 2006]
- DTT (13% inhibition at 2.5 mM); Curcuma aromatica [Kumar 2014]
- EDTA; Aspergillus flavus, Aspergillus nidulans, Aspergillus niger, Aspergillus terreus [Holdom 1996]
- EDTA (15% inhibition at 0.5 mM); Curcuma aromatica [Kumar 2014]
- EDTA (2 mM, 18% inhibition); Radix lethospermi [Haddad 2005]
- EDTA (66% inhibition at 1 mM); Kluyveromyces marxianus [Nedeva 2009]
- EDTA (Mn-SOD); Chersonesometrus fulvipes [Ramanaiah 1992]
- EDTA (Mn-SOD; slightly); Pisum sativum [Sevilla 1982]
- EDTA (at 16 mM); Jatropha curcas [Chao 2013]
- EDTA (gradual inhibition by increasing concentration of EDTA); Jatropha curcas [Ou-Yang 2013]
- EDTA (i.e. diethylenediamine-N,N,N,N-tetraacetic acid, inhibits the reductive decomposition of S-nitroso-L-glutathione catalyzed by superoxide dismutase by binding to the solvent-exposed active-site copper of one subunit without removing it. The resulting conformational change at the second active site inhibits the S-nitroso-L-glutathione reductase but not superoxide dismutase activity); Bos taurus [Ye 2006]
- EDTA (inhibition is reversible by Cu and Zn); Curcuma longa [Kochhar 2008]
- EDTA (no inhibition); Pseudomonas putida, Aspergillus fumigatus [Yamakura 1976, Holdom 2000]
- EDTA (slight inhibition); Marinomonas sp. [Zheng 2006]
- EDTA (strong inhibition at 10 mM); Geobacillus sp. [Zhu 2013]
- EDTA 60% inhibition of Mn-reconstituted wild-type enzyme at 10 mM, 20% at 1 mM; Aeropyrum pernix [Li 2017]
- EGTA (slight inhibition); Marinomonas sp. [Zheng 2006]
- ethanol (Mn-SOD); Chersonesometrus fulvipes [Ramanaiah 1992]
- ethanol (recombinant PsSOD is sensitive to a mixture of chloroform and ethanol in the ratio 3:5. Mixing the recombinant PsSOD enzyme and the solvent mixture by 2:1 and 1:1, the relative activity is 36.4 and 13.6%, respectively. In addition, no enzymatic activity remains after incubation at 1:2 mixture); Pseudoalteromonas sp. ANT506 [Wang 2016b]
- Fe2+ (inhibitory at 1 mM); Geobacillus sp. [Zhu 2013]
- Fe2+ (inhibits at 1 mM); Geobacillus sp. EPT3 [Zhu 2014]
- Fe2+ (inhibits by 44% at 10 mM); Thermus thermophilus [Liu 2011]
- Fe3+ (9.7% inhibition); Pseudoalteromonas sp. ANT506 [Wang 2016b]
- fluoride (Fe-SOD); Escherichia coli [Slykhouse 1976]
- fluoride (recombinant Fe-reconstituted SOD); Saccharolobus solfataricus [Yamano 1999a]
- formate; Nostoc sp. [Regelsberger 2004]
- guanidine hydrochloride; Geobacillus sp. [Zhu 2013]
- Guanidinium chloride (Mn-SOD, 70% inhibition at 1 mM); Chersonesometrus fulvipes [Ramanaiah 1992]
- guanidinium hydrochloride (40% inhibition at 2 M, 85% at 5 M); Curcuma aromatica [Kumar 2014]
- guanidinium hydrochloride (6 M, slight inhibition); Jatropha curcas [Chao 2013]
- guanidinium hydrochloride (69% inhibition at 6 M); Jatropha curcas [Ou-Yang 2013]
- guanidinium hydrochloride (up to 50% inhibition); Nicotiana tabacum [Sheng 2004]
- guanidinium hydrochloride 25% inhibition of Mn-reconstituted wild-type enzyme at 10 mM; Aeropyrum pernix [Li 2017]
- H2O2; Klebsiella aerogenes, Pinus sylvestris, Solanum lycopersicum, Nocardia asteroides, Crithidia fasciculata, Leishmania tropica, Trypanosoma brucei, Trypanosoma cruzi, Ginkgo biloba, Megalodesulfovibrio gigas, Radix lethospermi, Neospora caninum, Phytomonas sp., Cordyceps militaris, Clonorchis sinensis, Cryptosporidium parvum, Curcuma longa, Thermochaetoides thermophila, Spirometra erinaceieuropaei, Mycobacterium sp., Stemona tuberosa, Deschampsia antarctica, Amaranthus hypochondriacus, Oplegnathus fasciatus, Ulva linza, Sonneratia alba, Caragana jubata [Kim 1991, Wingsle 1991, Kwiatowski 1985, Beaman 1983, Le Trant 1983, Duke 1985, Dos Santos 2000, Haddad 2005, Cho 2004, Marin 2004, Wang 2005b, Li 2005b, Mateo 2008, Kang 2008, Kochhar 2008, Zhang 2011, Li 2010b, Nam 2011, Niyomploy 2013, Rojas-Contreras 2015, Montero-Moran 2015, Umasuthan 2014, Zeinali 2015, Yang 2015, Kumar 2016]
- H2O2 (10 mM, complete inhibition); Marinomonas sp. [Zheng 2006]
- H2O2 (2.5 mM, 20% residual activity); Cordyceps militaris [Wang 2005a]
- H2O2 (5 mM, partial inhibition); Trichinella pseudospiralis [Wu 2006]
- H2O2 (50 mM, 100% inhibition); Perkinsus marinus [Ahmed 2003]
- H2O2 (50% inhibition at 4.3 mM); Cenchrus americanus [Mahanty 2012]
- H2O2 (58% inhibition at 2 mM); Curcuma aromatica [Kumar 2014]
- H2O2 (60% inhibition); Solanum lycopersicum [Kumar 2004]
- H2O2 (65% inhibition); Sus scrofa [Orzolek 2013]
- H2O2 (71% inhibition); Psidium guajava [Sivaprakasam 2004]
- H2O2 (90% inhibition at 5 mM); Sardinella aurita [Ben Khaled 2014]
- H2O2 (Cu,Zn-SOD); Bacteroides fragilis, Homo sapiens, Leptolyngbya boryana, Mus musculus, Nocardia asteroides, Propionibacterium freudenreichii subsp. shermanii, Pseudomonas putida, Rattus norvegicus, Saccharomyces cerevisiae, Streptococcus mutans, Synechococcus elongatus PCC 7942 = FACHB-805, Zea mays, Solanum lycopersicum, Gallus gallus [Beyer 1991, Kwiatowski 1986, Ozturk-Urek 2001]
- H2O2 (Cu,Zn-SOD; no inhibition: Mn-SOD); Bacteroides thetaiotaomicron, Caulobacter vibrioides, Escherichia coli, Geobacillus stearothermophilus, Ginkgo biloba, Gordonia bronchialis, Halobacterium salinarum, Methanobacterium bryantii, Mycolicibacterium phlei, Paracoccus denitrificans, Photobacterium leiognathi, Thermoplasma acidophilum [Beyer 1991]

References:
[Beyer 1991] Beyer, W.; Imlay, J.; Fridovich, I. SODs: varieties and distributions. X-ray crystallography of Mn-SODs and Fe-SODs (1991), Prog. Nucleic Acid Res. Mol. Biol., 40, 221-253.
[Kim 1991] Kim, S.W.; Lee, S.O.; Lee, T.H. Purification and characterization of superoxide dismutase from Aerobacter aerogenes (1991), Agric. Biol. Chem., 55, 101-108.
[Walker 1991] Walker, J.L.; McLellan, K.M.; Robinson, D.S. Isolation and purification of superoxide dismutase purified from brussels sprouts (Brassica oleracea L. var. bullata sub var. gemmifera) (1991), Food Chem., 41, 1-9.
[Takao 1991] Takao, M.; Yasui, A.; Oikawa, A. Unique characteristics of superoxide dismutase of a strictly anaerobic archaebacterium Methanobacterium thermoautotrophicum (1991), J. Biol. Chem., 266, 14151-14154.
[Wingsle 1991] Wingsle, G.; Gardeström, P.; Hällgren, J.E.; Karpinski, S. Isolation, purification, and subcellular localization of isozymes of superoxide dismutase from scots pine (Pinus sylvestris L.) needles (1991), Plant Physiol., 95, 21-28.
[Munkres 1990] Munkres, K.D. Purification of exocellular superoxide dismutases (1990), Methods Enzymol., 186, 249-260.
[Sevilla 1982] Sevilla, F.; Lopez-Gorge, J.; del Rio, L.A. Characterization of a manganese superoxide dismutase from the higher plant Pisum sativum (1982), Plant Physiol., 70, 1321-1326.
[Salin 1982] Salin, M.L.; Bridges, S.M. Isolation and characterization of an iron-containing superoxide dismutase from water lily, Nuphar luteum (1982), Plant Physiol., 69, 161-165.
[Kwiatowski 1986] Kwiatowski, J.; Kaniuga, Z. Isolation and characterization of cytosolic and chloroplast isoenzymes of Cu,Zn-superoxide dismutase from tomato leaves and their relationship to other Cu,Zn-superoxide dismutases (1986), Biochim. Biophys. Acta, 874, 99-115.
[Ishikawa 1987] Ishikawa, T.; Hunaiti, A.R.; Piechot, G.; Wolf, B. Isolation and characterization of basic superoxide dismutase consisting of Mr-25,000 subunits in rat liver (1987), Eur. J. Biochem., 170, 317-323.
[Matsuda 1990] Matsuda, Y.; Hagashiyama, S.; Kijima, Y.; Suzuki, K.; Kawano, K.; Akiyama, M.; Kawata, S.; Tarui, S.; Deutsch, H.F.; Taniguchi, N. Human liver manganese superoxide dismutase. Purification and crystallization, subunit association and sulfhydryl reactivity (1990), Eur. J. Biochem., 194, 713-720.
[Rigo 1975] Rigo, A.; Viglino, P.; Rotilio, G. Kinetic study of o2-dismutation by bovine superoxide dismutase. Evidence for saturation of the catalytic sites by O-2 (1975), Biochem. Biophys. Res. Commun., 63, 1013-1018.
[McAdam 1977b] McAdam, M.E.; Lavelle, F.; Fox, R.A.; Fielden, E.M. A pulse-radiolysis study of the manganese-containing superoxide dismutase from Bacillus stearothermophilus (1977), Biochem. J., 165, 81-87.
[Briggs 1978] Briggs, R.G.; Fee, J.A. Further characterization of human erythrocyte superoxide dismutase (1978), Biochim. Biophys. Acta, 537, 86-99.
[Marklund 1984] Marklund, S.L. Properties of extracellular superoxide dismutase from human lung (1984), Biochem. J., 220, 269-272.
[Salin 1978] Salin, M.L.; Day, E.D.; Crapo, J.D. Isolation and characterization of a manganese-containing superoxide dismutase from rat liver (1978), Arch. Biochem. Biophys., 187, 223-228.
[Slykhouse 1976] Slykhouse, T.O.; Fee, J.A. Physical and chemical studies on bacterial superoxide dismutases. Purification and some anion binding properties of the iron-containing protein of Escherichia coli B (1976), J. Biol. Chem., 251, 5472-5477.
[Vignais 1982] Vignais, P.M.; Terech, A.; Meyer, C.M.; Henry, M.F. Isolation and characterization of a protein with cyanide-sensitive superoxide dismutase activity from the prokaryote, Paracoccus denitrificans (1982), Biochim. Biophys. Acta, 701, 305-317.
[Hayakawa 1985] Hayakawa, T.; Kanematsu, S.; Asada, K. Purification and characterization of thylakoid-bound Mn-superoxide dismutase in spinach chloroplasts (1985), Planta, 166, 111-116.
[Buchanan 1980] Buchanan, A.G.; Lees, H. Superoxide dismutase from nitrogen-fixing Azotobacter chroococcum: purification, characterization, and intracellular location (1980), Can. J. Microbiol., 26, 441-447.
[Baum 1981] Baum, J.A.; Scandalios, J.G. Isolation and characterization of the cytosolic and mitochondrial superoxide dismutases of maize (1981), Arch. Biochem. Biophys., 206, 249-264.
[Henry 1980] Henry, L.E.A.; Cammack, R.; Schwitzguebel, J.P.; Palmer, J.M.; Hall, D.O. Intracellular localization, isolation and characterization of two distinct varieties of superoxide dismutase from Neurospora crassa (1980), Biochem. J., 187, 321-328.
[Misra 1977] Misra, H.P.; Fridovich, I. Purification and properties of superoxide dismutase from a red alga, Porphyridium cruentum (1977), J. Biol. Chem., 252, 6421-6423.
[Kwiatowski 1985] Kwiatowski, J.; Safianowska, A.; Kaniuga, Z. Isolation and characterization of an iron-containing superoxide dismutase from tomato leaves, Lycopersicon esculentum (1985), Eur. J. Biochem., 146, 459-466.
[Beaman 1983] Beaman, B.L.; Scates, S.M.; Moring, S.E.; Deem, R.; Misra, H.P. Purification and properties of a unique superoxide dismutase from Nocardia asteroides (1983), J. Biol. Chem., 258, 91-96.
[Le Trant 1983] Le Trant, N.; Meshnick, S.R.; Kitchener, K.; Eaton, J.W.; Cerami, A. Iron-containing superoxide dismutase from Crithidia fasciculata. Purification, characterization, and similarity to Leishmanial and trypanosomal enzymes (1983), J. Biol. Chem., 258, 125-130.
[Lee 1981b] Lee, Y.M.; Ayala, F.J.; Misra, H.P. Purification and properties of superoxide dismutase from Drosophila melanogaster (1981), J. Biol. Chem., 256, 8506-8509.
[Duke 1985] Duke, M.V.; Salin, M.L. Purification and characterization of an iron-containing superoxide dismutase from a eucaryote, Ginkgo biloba (1985), Arch. Biochem. Biophys., 243, 305-314.
[Yamakura 1976] Yamakura, F. Purification, crystallization and properties of iron-containing superoxide dismutase from Pseudomonas ovalis (1976), Biochim. Biophys. Acta, 422, 280-294.
[Ramanaiah 1992] Ramanaiah, M.; Venkaiah, B. Characterization of superoxide dismutase from south indian scorpion venom (1992), Biochem. Int., 26, 113-123.
[Lamarre 2001] Lamarre, C.; LeMay, J.D.; Deslauriers, N.; Bourbonnais, Y. Candida albicans expresses an unusual cytoplasmic manganese-containing superoxide dismutase (SOD3 gene product) upon the entry and during the stationary phase (2001), J. Biol. Chem., 276, 43784-43791.
[Holdom 2000] Holdom, M.D.; Lechenne, B.; Hay, R.J.; Hamilton, A.J.; Monod, M. Production and characterization of recombinant Aspergillus fumigatus Cu,Zn superoxide dismutase and its recognition by immune human sera (2000), J. Clin. Microbiol., 38, 558-562.
[Barnes 1999] Barnes, A.C.; Balebona, M.C.; Horne, M.T.; Ellis, A.E. Superoxide dismutase and catalase in Photobacterium damselae subsp. piscicida and their roles in resistance to reactive oxygen species (1999), Microbiology, 145, 483-494.
[Kim 1998] Kim, S.M.; Eum, W.S.; Kang, J.H. Expression, purification, and characterization of a familial amyotrophic lateral sclerosis-associated D90A Cu,Zn-superoxide dismutase mutant (1998), Mol. Cells, 8, 478-482.
[Ozturk-Urek 2001] Ozturk-Urek, R.; Tarhan, L. Purification and characterization of superoxide dismutase from chicken liver (2001), Comp. Biochem. Physiol. B, 128, 205-212.
[An 1997] An, S.S.; Kim, Y.M. Purification and characterization of a manganese-containing superoxide dismutase from a carboxydobacterium, Pseudomonas carboxydohydrogena (1997), Mol. Cells, 7, 730-737.
[Kang 1997] Kang, J.H.; Choi, B.J.; Kim, S.M. Expression and characterization of recombinant human Cu,Zn-superoxide dismutase in Escherichia coli (1997), J. Biochem. Mol. Biol., 30, 60-65.
[Holdom 1996] Holdom, M.D.; Hay, R.J.; Hamilton, A.J. The Cu,Zn superoxide dismutases of Aspergillus flavus, Aspergillus niger, Aspergillus nidulans, and Aspergillus terreus: purification and biochemical comparison with the Aspergillus fumigatus Cu,Zn superoxide dismutase (1996), Infect. Immun., 64, 3326-3332.
[Dos Santos 2000] Dos Santos, W.G.; Pacheco, I.; Liu, M.Y.; Teixeira, M.; Xavier, A.V.; LeGall, J. Purification and characterization of an iron superoxide dismutase and a catalase from the sulfate-reducing bacterium Desulfovibrio gigas (2000), J. Bacteriol., 182, 796-804.
[Borders 1998] Borders, C.L., Jr.; Bjerrum, M.J.; Schirmer, M.A.; Oliver, S.G. Characterization of recombinant Saccharomyces cerevisiae manganese-containing superoxide dismutase and its H30A and K170R mutants expressed in Escherichia coli (1998), Biochemistry, 37, 11323-11331.
[Carter 2000] Carter, C.; Thornburg, R.W. Tobacco nectarin I. Purification and characterization as a germin-like, manganese superoxide dismutase implicated in the defense of floral reproductive tissues (2000), J. Biol. Chem., 275, 36726-36733.
[Ahmed 2003] Ahmed, H.; Schott, E.J.; Gauthier, J.D.; Vasta, G.R. Superoxide dismutases from the oyster parasite Perkinsus marinus: purification, biochemical characterization, and development of a plate microassay for activity (2003), Anal. Biochem., 318, 132-141.
[Yao 2004] Yao, C.L.; Wang, A.L.; Wang, W.N.; Sun, R.Y. Purification and partial characterization of Mn superoxide dismutase from muscle tissue of the shrimp Macrobrachium nipponense (2004), Aquaculture, 241, 621-631.
[Yun 2004] Yun, Y.S.; Lee, Y.N. Purification and some properties of superoxide dismutase from Deinococcus radiophilus, the UV-resistant bacterium (2004), Extremophiles, 8, 237-242.
[Regelsberger 2004] Regelsberger, G.; Laaha, U.; Dietmann, D.; Ruker, F.; Canini, A.; Grilli-Caiola, M.; Furtmuller, P.G.; Jakopitsch, C.; Peschek, G.A.; Obinger, C. The iron superoxide dismutase from the filamentous cyanobacterium Nostoc PCC 7120. Localization, overexpression, and biochemical characterization (2004), J. Biol. Chem., 279, 44384-44393.
[Haddad 2005] Haddad, N.I.; Yuan, Q. Purification and some properties of Cu,Zn superoxide dismutase from Radix lethospermi seed, kind of Chinese traditional medicine (2005), J. Chromatogr. B, 818, 123-131.
[Kumar 2004] Kumar, S.; Dhillon, S.; Singh, D.; Singh, R. Partial purification and characterization of superoxide dismutase from tomato (Lycopersion esculentum) fruit (2004), J. Food Sci. Nutr., 9, 283-288.
[Cho 2004] Cho, M.H.; Na, B.K.; Song, K.J.; Cho, J.H.; Kang, S.W.; Lee, K.H.; Song, C.Y.; Kim, T.S. Cloning, expression, and characterization of iron-containing superoxide dismutase from Neospora caninum (2004), J. Parasitol., 90, 278-285.
[Marin 2004] Marin, C.; Rodriguez-Gonzalez, I.; Hitos, A.B.; Rosales, M.J.; Dollet, M.; Sanchez-Moreno, M. Purification and characterization of two iron superoxide dismutases of Phytomonas sp. isolated from Euphorbia characias (plant trypanosomatids) (2004), Parasitology, 129, 79-86.
[Sivaprakasam 2004] Sivaprakasam, G.; Singh, D.; Dhillon, S.; Malhotra, S.P.; Ahlawat, T.R.; Singh, R. Purification and characterization of superoxide dismutase from guava (Psidium guajava L.) (2004), Physiol. Mol. Biol. Plants, 10, 59-64.
[Sheng 2004] Sheng, L.; Zheng, X.; Tong, H.; Liu, S.; Du, J.; Liu, Q. Purification and characterization of cytosolic isoenzyme III of Cu,Zn-superoxide dismutase from tobacco leaves (2004), Plant Sci., 167, 1235-1241.
[Ye 2006] Ye, M.; English, A.M. Binding of polyaminocarboxylate chelators to the active-site copper inhibits the GSNO-reductase activity but not the superoxide dismutase activity of Cu,Zn-superoxide dismutase (2006), Biochemistry, 45, 12723-12732.
[Zheng 2006] Zheng, Z.; Jiang, Y.H.; Miao, J.L.; Wang, Q.F.; Zhang, B.T.; Li, G.Y. Purification and characterization of a cold-active iron superoxide dismutase from a ssychrophilic bacterium, Marinomonas sp. NJ522 (2006), Biotechnol. Lett., 28, 85-88.
[Wang 2005a] Wang, Z.; He, Z.; Li, S.; Yuan, Q. Purification and partial characterization of Cu,Zn containing superoxide dismutase from entomogenous fungal species Cordyceps militaris (2005), Enzyme Microb. Technol., 36, 862-869.
[Wang 2005b] Wang, Z.; He, Z.; Shen, Q.; Gu, Y.; Li, S.; Yuan, Q. Purification and partial characterization of recombinant Cu, Zn containing superoxide dismutase of Cordyceps militaris in E.coli (2005), J. Chromatogr. B, 826, 114-121.
[Wu 2006] Wu, W.K.; Mak, C.H.; Ko, R.C. Cloning and characterization of the Cu/Zn superoxide dismutase of Trichinella pseudospiralis (2006), Parasitol. Res., 98, 281-287.
[Li 2005b] Li, A.H.; Kong, Y.; Cho, S.H.; Lee, H.W.; Na, B.K.; Pak, J.K.; Kim, T.S. Molecular cloning and characterization of the copper/zinc and manganese superoxide dismutase genes from the human parasite Clonorchis sinensis (2005), Parasitology, 130, 687-697.
[Yamano 1999a] Yamano, S.; Maruyama, T. An azide-insensitive superoxide dismutase from a hyperthermophilic archaeon, Sulfolobus solfataricus (1999), J. Biochem., 125, 186-193.
[Krumova 2008] Krumova, E.; Dolashki, A.; Pashova, S.; Dolashka-Angelova, P.; Stevanovic, S.; Hristova, R.; Stefanova, L.; Voelter, W.; Angelova, M. Unusual location and characterization of Cu/Zn-containing superoxide dismutase from filamentous fungus Humicola lutea (2008), Arch. Microbiol., 189, 121-130.
[Prabhu 2007] Prabhu, H.R.; Nandini, M. Inhibition of selenium dependent glutathione peroxidase and superoxide dismutase in rats by diethyldithiocarbamate: effect of pre-administration of alpha-tocopherol (2007), Indian J. Exp. Biol., 45, 465-468.
[Lai 2008] Lai, L.S.; Chang, P.C.; Chang, C.T. Isolation and characterization of superoxide dismutase from wheat seedlings (2008), J. Agric. Food Chem., 56, 8121-8129.
[Lima 2007] Lima, O.C.; Larcher, G.; Vandeputte, P.; Lebouil, A.; Chabasse, D.; Simoneau, P.; Bouchara, J.P. Molecular cloning and biochemical characterization of a Cu,Zn-superoxide dismutase from Scedosporium apiospermum (2007), Microbes Infect., 9, 558-565.
[Nedeva 2009] Nedeva, T.; Dolashka-Angelova, P.; Moshtanska, V.; Voelter, W.; Petrova, V.; Kujumdzieva, A. Purification and partial characterization of Cu/Zn superoxide dismutase from Kluyveromyces marxianus yeast (2009), J. Chromatogr. B, 877, 3529-3536.
[Mateo 2008] Mateo, H.; Marin, C.; Perez-Cordon, G.; Sanchez-Moreno, M. Purification and biochemical characterization of four iron superoxide dismutases in Trypanosoma cruzi (2008), Mem. Inst. Oswaldo Cruz, 103, 271-276.
[Kang 2008] Kang, J.M.; Cheun, H.I.; Kim, J.; Moon, S.U.; Park, S.J.; Kim, T.S.; Sohn, W.M.; Na, B.K. Identification and characterization of a mitochondrial iron-superoxide dismutase of Cryptosporidium parvum (2008), Parasitol. Res., 103, 787-795.
[Kochhar 2008] Kochhar, S.; Kochhar, V.K. Identification and characterization of a super-stable Cu-Zn SOD from leaves of turmeric (Curcuma longa L.) (2008), Planta, 228, 307-318.
[Zhang 2011] Zhang, L.Q.; Guo, F.X.; Xian, H.Q.; Wang, X.J.; Li, A.N.; Li, D.C. Expression of a novel thermostable Cu, Zn-superoxide dismutase from Chaetomium thermophilum in Pichia pastoris and its antioxidant properties (2011), Biotechnol. Lett., 33, 1127-1132.
[Liu 2011] Liu, J.; Yin, M.; Zhu, H.; Lu, J.; Cui, Z. Purification and characterization of a hyperthermostable Mn-superoxide dismutase from Thermus thermophilus HB27 (2011), Extremophiles, 15, 221-226.
[Inarrea 2011] Inarrea, P.; Casanova, A.; Alava, M.A.; Iturralde, M.; Cadenas, E. Melatonin and steroid hormones activate intermembrane Cu,Zn-superoxide dismutase by means of mitochondrial cytochrome P450 (2011), Free Radic. Biol. Med., 50, 1575-1581.
[Li 2010b] Li, A.H.; Na, B.K.; Ahn, S.K.; Cho, S.H.; Pak, J.H.; Park, Y.K.; Kim, T.S. Functional expression and characterization of a cytosolic copper/zinc-superoxide dismutase of Spirometra erinacei (2010), Parasitol. Res., 106, 627-635.
[Ou-Yang 2013] Ou-Yang, C.; Cai, F.; Gao, S.; Niu, B.; Wang, S.; Chen, F. Cloning, overexpression, purification, and characterization of a new iron superoxide dismutase from Jatropha curcas (2013), Biotechnol. Appl. Biochem., 59, 338-345.
[Mahanty 2012] Mahanty, S.; Kaul, T.; Pandey, P.; Reddy, R.A.; Mallikarjuna, G.; Reddy, C.S.; Sopory, S.K.; Reddy, M.K. Biochemical and molecular analyses of copper-zinc superoxide dismutase from a C4 plant Pennisetum glaucum reveals an adaptive role in response to oxidative stress (2012), Gene, 505, 309-317.
[Amo 2003] Amo, T.; Atomi, H.; Imanaka, T. Biochemical properties and regulated gene expression of the superoxide dismutase from the facultatively aerobic hyperthermophile Pyrobaculum calidifontis (2003), J. Bacteriol., 185, 6340-6347.
[Nam 2011] Nam, J.S.; Yoon, J.H.; Lee, H.I.; Kim, S.W.; Ro, Y.T. Molecular cloning, purification, and characterization of a superoxide dismutase from a fast-growing Mycobacterium sp. strain JC1 DSM 3803 (2011), J. Microbiol., 49, 399-406.
[Dhar 2013] Dhar, M.S.; Gupta, V.; Virdi, J.S. Detection, distribution and characterization of novel superoxide dismutases from Yersinia enterocolitica Biovar 1A (2013), PLoS ONE, 8, e63919.
[Niyomploy 2013] Niyomploy, P.; Boonsombat, R.; Karnchanatat, A.; Sangvanich, P. A superoxide dismutase purified from the roots from Stemona tuberosa (2013), Prep. Biochem. Biotechnol., 12, 663-679.
[Orzolek 2013] Orzolek, A.; Wysocki, P.; Strzezek, J.; Kordan, W. Superoxide dismutase (SOD) in boar spermatozoa: purification, biochemical properties and changes in activity during semen storage (16?C) in different extenders (2013), Reprod. Biol., 13, 34-40.
[Zhu 2013] Zhu, Y.; Wang, G.; Ni, H.; Xiao, A.; Cai, H. Cloning and characterization of a new manganese superoxide dismutase from deep-sea thermophile Geobacillus sp. EPT3 (2013), World J. Microbiol. Biotechnol., 30, 1347-1357.
[Chao 2013] Chao, O.Y.; Gao, S.; Cai, F.; Chung, T.W.; Wang, S.H.; Chen, F. Cloning, expression, and purification of a Cu/Zn superoxide dismutase from Jatropha curcas (2013), Z. Naturforsch. C, 68, 60-69.
[Oeztuerk 1999] Oeztuerk, R.; Bozkaya, L.; Atav, E.; Saglam, N.; Tarhan, L. Purification and characterization of superoxide dismutase from Phanerochaete chrysosporium (1999), Enzyme Microb. Technol., 25, 392-399 .
[Rojas-Contreras 2015] Rojas-Contreras, J.A.; de la Rosa, A.P.; De Leon-Rodriguez, A. Expression and characterization of a recombinant psychrophilic Cu/Zn superoxide dismutase from Deschampsia antarctica E. Desv. [Poaceae] (2015), Appl. Biochem. Biotechnol., 175, 3287-3296 .
[Montero-Moran 2015] Montero-Moran, G.M.; Sampedro, J.G.; Saab-Rincon, G.; Cervantes-Gonzalez, M.A.; Huerta-Ocampo, J.A.; De Leon-Rodriguez, A.; Barba de la Rosa, A.P. Biochemical and molecular characterization of a novel Cu/Zn superoxide dismutase from Amaranthus hypochondriacus L. an intrinsically disordered protein (2015), Appl. Biochem. Biotechnol., 176, 2328-2345 .
[Ben Khaled 2014] Ben Khaled, H.; Ktari, N.; Siala, R.; Hmidet, N.; Bayoudh, A.; Nasri, M.; Ghorbel, S. A heat-stable Cu/Zn superoxide dismutase from the viscera of sardinelle (Sardinella aurita) purification and biochemical characterization (2014), Biologia (Poland), 69, 1770-1776 .
[Li 2017] Li, M.; Guo, S.; Li, X.; Wang, Q.; Zhu, L.; Yin, C.; Wang, W. Engineering a highly thermostable and stress tolerant superoxide dismutase by N-terminal modification and metal incorporation (2017), Biotechnol. Bioprocess Eng., 22, 725-733 .
[Tuteja 2015] Tuteja, N.; Mishra, P.; Yadav, S.; Tajrishi, M.; Baral, S.; Sabat, S.C. Heterologous expression and biochemical characterization of a highly active and stable chloroplastic CuZn-superoxide dismutase from Pisum sativum (2015), BMC Biotechnol., 15, 3-3 .
[Brennan 2015] Brennan, R.E.; Kiss, K.; Baalman, R.; Samuel, J.E. Cloning, expression, and characterization of a Coxiella burnetii Cu/Zn superoxide dismutase (2015), BMC Microbiol., 15, 99 .
[Umasuthan 2014] Umasuthan, N.; Bathige, S.D.; Thulasitha, W.S.; Qiang, W.; Lim, B.S.; Lee, J. Characterization of rock bream (Oplegnathus fasciatus) cytosolic Cu/Zn superoxide dismutase in terms of molecular structure, genomic arrangement, stress-induced mRNA expression and antioxidant function (2014), Comp. Biochem. Physiol. B, 176, 18-33 .
[Zeinali 2015] Zeinali, F.; Homaei, A.; Kamrani, E. Sources of marine superoxide dismutases characteristics and applications (2015), Int. J. Biol. Macromol., 79, 627-637 .
[Yang 2015] Yang, E.; Yi, S.; Bai, F.; Niu, D.; Zhong, J.; Wu, Q.; Chen, S.; Zhou, R.; Wang, F. Cloning, characterization and expression pattern analysis of a cytosolic copper/zinc superoxide dismutase (SaCSD1) in a highly salt tolerant mangrove (Sonneratia alba) (2015), Int. J. Mol. Sci., 17, E4 .
[Wang 2016b] Wang, Q.F.; Wang, Y.F.; Hou, Y.H.; Shi, Y.L.; Han, H.; Miao, M.; Wu, Y.Y.; Liu, Y.P.; Yue, X.N.; Li, Y.J. Cloning, expression and biochemical characterization of recombinant superoxide dismutase from Antarctic psychrophilic bacterium Pseudoalteromonas sp. ANT506 (2016), J. Basic Microbiol., 56, 753-761 .
[Kan 2017] Kan, G.; Wen, H.; Wang, X.; Zhou, T.; Shi, C. Cloning and characterization of iron-superoxide dismutase in Antarctic yeast strain Rhodotorula mucilaginosa AN5 (2017), J. Basic Microbiol., 57, 680-690 .
[Zhang 2015] Zhang, Y.; Zhao, K.T.; Fox, S.G.; Kim, J.; Kirsch, D.R.; Ferrante, R.J.; Morimoto, R.I.; Silverman, R.B. Tertiary amine pyrazolones and their salts as inhibitors of mutant superoxide dismutase 1-dependent protein aggregation for the treatment of amyotrophic lateral sclerosis (2015), J. Med. Chem., 58, 5942-5949 .
[Azadmanesh 2017] Azadmanesh, J.; Trickel, S.R.; Borgstahl, G.E.O. Substrate-analog binding and electrostatic surfaces of human manganese superoxide dismutase (2017), J. Struct. Biol., 199, 68-75 .
[Shrestha 2016] Shrestha, P.; Yun, J.H.; Kim, W.T.; Kim, T.Y.; Lee, W. Cloning, purification, and characterization of recombinant human extracellular superoxide dismutase in SF9 insect cells (2016), Mol. Cells, 39, 242-249 .
[Niyomploy 2014] Niyomploy, P.; Boonsombat, R.; Karnchanatat, A.; Sangvanich, P. A superoxide dismutase purified from the roots from Stemona tuberosa (2014), Prep. Biochem. Biotechnol., 44, 663-679 .
[Kumar 2014] Kumar, A.; Kaachra, A.; Bhardwaj, S.; Kumar, S. Copper, zinc superoxide dismutase of Curcuma aromatica is a kinetically stable protein (2014), Process Biochem., 49, 1288-1296 .
[Kumar 2016] Kumar, A.; Sharma, M.; Bhardwaj, P.; Vats, S.; Singh, D.; Kumar, S. Copper, zinc superoxide dismutase from Caragana jubata a thermostable enzyme that functions under a broad pH and temperature window (2016), Process Biochem., 51, 1434-1444 .
[Zhu 2014] Zhu, Y.; Wang, G.; Ni, H.; Xiao, A.; Cai, H. Cloning and characterization of a new manganese superoxide dismutase from deep-sea thermophile Geobacillus sp. EPT3 (2014), World J. Microbiol. Biotechnol., 30, 1347-1357 .